Pathway figure: Concomitant Notch activation and p53 deletion trigger epithelial-to-mesenchymal transition and metastasis in mouse gut
Paper: Concomitant Notch activation and p53 deletion trigger epithelial-to-mesenchymal transition and metastasis in mouse gut. Maia Chanrion, et al. Nat Commun. 2014 Oct 8;5:5005. PMC4214431, Figure 1
Possible Homo sapiens genes, matched automatically to the figure's text: ZEB1, ZEB2, TWIST1

Caption: Green and grey arrows indicate an activating effect, red arrows depict an inhibiting effect and dotted line indicates an indirect effect. (a) Schematic view of three signalling pathways (Wnt, Notch and p53) and the phenotypes of apoptosis, proliferation and EMT induction, showing crosstalk between each other. (b) Schematic view at a molecular level showing the involvement of Notch and Wnt pathways, p53 family and microRNAs in activating EMT inducers. The p53 family members (p53, p63 and p73) can be activated by DNA damage and can induce transcription of miRNAs (for example, miR34, miR200 and miR203). These miRNAs target mRNAs coding for β-catenin (Wnt pathway), Notch and the EMT inducers (Snail, Twist, Slug, Zeb1 and Zeb2). Those EMT inducers activate the Wnt pathway that, in turn, activates the Notch pathway, resulting in the activation of Notch (NICD). NICD activates the gene expression of EMT inducers, but can also inhibit transcription of p63 and p73, but not p53. Various signals from tumour microenvironment as extracellular matrix (ECM) components, hormones, growth factors, inflammatory factors and so on (collectively denoted as ‘Tumour microenvironment’ node) can sensitize the activation of EMT programme only in those cells that are in contact with microenvironmental signals.
